Organism: Bacillus subtilis 168
Source: SubtiWiki functional category

Genes and their functions:
- spoIVA (BSU_22800): initiation of spore coat assembly
   product: ATPase, basement layer protein for spore coat assembly
   reaction: uses ATP hydrolysis to drive self-assembly into static filaments [PMID 23267091]; ATP hydrolysis drives polymerization of a nucleotide-free filament [PMID 23267091]; ploymerization depends on a critical threshold concentration of SpoIVA that is only achieved once the protein is recruited to the surface of the developing spore [PMID 23267091]; ATP + H2O => ADP + H+ + phosphate (according to UniProt)
   modification: phosphorylated on Arg-454 [PMID 31221751]
   localization: innermost protein of the spore coat basement [PMID 22171814]
- spoVID (BSU_28110): spore coat assembly
   product: spore coat morphogenetic protein
   reaction: measures the successful polymerization of the coat basement layer [PMID 35065768]; ensures orchestrated assembly of the spore envelope [PMID 35065768]
   localization: spore coat (basement), localization depends on spoIVA [PMID 22773792, 22171814]
- spoVM (BSU_15810): initiation of spore coat assembly
   product: membrane curvature sensor
   reaction: anchors the basement layer of the spore coat to the surface of the developing spore [PMID 22463703]; preferentially binds to micron-scale convex membranes and marks the surface of the developing spore as the site for coat assembly [PMID 31597735]; recruits spoIVA to the spore coat [PMID 31597735]
   localization: around the surface of the developing forespore [PMID 22463703]; spore membrane, recognizes membrane curvature [PMID 19265022]; spore coat (basement), localization depends on spoIVA [PMID 22171814]
- yaaH (BSU_00160): survival of ethanol stress, protection of the spore
   product: N-acetylglucosaminidase
   localization: inner spore coat, localization depends on safA [PMID 19933362, 22171814]
- yhaX (BSU_09830): protection of the spore
   product: spore coat protein
   localization: spore coat (basement), localization depends on spoIVA [PMID 22171814]
- yuzC (BSU_31730): protection of the spore
   product: spore coat protein
   localization: inner spore coat, localization depends on safA [PMID 22171814]
- cotE (BSU_17030): assembly of the outer spore coat
   product: spore coat morphogenetic protein
   reaction: assembly of the cotC-cotU complex [PMID 20023017, 18065538]
   localization: encircles the forespore with a biased accumulation on the mother cell-proximal face of the forespore [PMID 23267091, 22463703]; outer spore coat, localization depends on spoIVA [PMID 22773792, 22171814]
- cotM (BSU_17970): resistance of the spore
   product: spore coat protein (outer)
   localization: outer spore coat, localization depends on cotE [PMID 22171814]
- cotO (BSU_11730): controls assembly of the coat layers and coat surface topography
   product: spore coat morphogenetic protein
   reaction: necessary for proper encasement of the spore by the crust [PMID 30582883]
   localization: outer spore coat, localization depends on cotE [PMID 22171814]
- yheD (BSU_09770): protection of the spore
   product: ATP-binding spore coat protein
   localization: spore coat (basement), localization depends on spoIVA [PMID 22171814]
- yhjR (BSU_10610): protection of the spore
   product: spore coat protein
   localization: inner spore coat, localization depends on safA [PMID 22171814]
- yknT (BSU_14250): protection of the spore
   product: spore coat protein
   localization: outer spore coat, localization depends on cotE [PMID 22171814]
- yncD (BSU_17640): protection of the spore
   product: spore coat alanine racemase
   EC: 5.1.1.1
   reaction: L-alanine => D-alanine (according to UniProt)
   cofactors: PLP (according to UniProt)
   localization: outer spore coat, localization depends on cotE [PMID 22171814]
- cotZ (BSU_11740): spore crust assembly
   product: spore crust anchor protein
   reaction: required for the localization of most crust proteins [PMID 30582883]
   localization: outermost layer of the spore coat (crust), localization depends on cotE [PMID 22171814]; more abundant at the mother cell-proximal pole of the forespore [PMID 19933362, 21665972]
- cwlJ (BSU_02600): spore germination, degradation of the spore cortex
   product: spore coat protein, cell wall hydrolase
   effectors: activity depends on swsB [PMID 31871031]
   localization: outer edge of the spore cortex [PMID 12177332]; inner spore coat, localization depends on safA, cotE, and gerQ [PMID 31871031, 22171814]
- yisY (BSU_10900): protection of the spore
   product: spore coat protein
   localization: inner spore coat, localization depends on safA [PMID 22171814]
- ysxE (BSU_28100): protection of the spore
   product: inner spore coat protein
   localization: inner spore coat, localization depends on safA [PMID 22171814]
- yutH (BSU_32270): protection of the spore
   product: spore coat protein
   localization: inner spore coat, localization depends on safA [PMID 22171814]
- cotT (BSU_12090): resistance of the spore
   product: spore coat protein (inner)
   localization: inner spore coat, localization depends on safA  [PMID 22171814, 19933362]
- ysnD (BSU_28320): protection of the spore
   product: spore coat protein
   localization: inner spore coat, localization depends on safA  [PMID 22171814, 19933362]
- yybI (BSU_40630): protection of the spore
   product: spore coat protein
   localization: inner spore coat, localization depends on safA [PMID 22171814]
- cotA (BSU_06300): resistance of the spore
   product: laccase, bilirubin oxidase
   EC: 1.3.3.5
   cofactors: Cu(I)
   localization: outer spore coat, more abundant at the mother cell-distal pole of the forespore, localization depends on cotE  [PMID 22171814, 19933362]
- cotB (BSU_36050): resistance of the spore
   product: spore coat protein (outer)
   modification: phosphorylated on serine residues by cotH [PMID 27185916]; maturation of CotB requires cotG [PMID 26953338]
   localization: outer spore coat, at the middle of the spore as a ring- or spiral-like structure, localization depends on cotE [PMID 22171814, 19933362]
- cotG (BSU_36070): control of spore permeability, resistance of the spore
   product: spore coat protein
   reaction: required for the maturation of cotB [PMID 26953338]
   modification: phosphorylated on Ser-15, Ser-39, and Thr-147 by cotH, phosphorylation does not take place at increased temperature [PMID 35254711, 27185916, 25115591]
   localization: outer spore coat, localization depends on cotE  [PMID 22171814]; assembly around the forming spore depends on cotH-mediated phosphorylation [PMID 35254711]; accumulation In the mother cell (non-phosphorylated cotG) [PMID 35254711]
- cotP (BSU_05550): resistance of the spore
   product: inner spore coat protein
   localization: inner spore coat, localization depends on safA  [PMID 22171814]
- cotQ (BSU_34520): protection of the spore
   product: spore coat protein
   cofactors: FAD (according to UniProt)
   localization: outer spore coat, localization depends on cotE  [PMID 22171814]
- cotS (BSU_30900): resistance of the spore
   product: spore coat protein
   localization: outer spore coat, localization depends on cotE  [PMID 22171814]
- cotW (BSU_11770): resistance of the spore
   product: spore crust protein (insoluble fraction)
   localization: spore crust, localization depends on cotX, cotY, and cotZ  [PMID 23202530]
- lipC (BSU_04110): spore germination
   product: spore coat phospholipase B
   reaction: cleaves the fatty acids at the sn-1 and sn-2 positions of phospholipids [PMID 20057119]
   localization: spore coat (basement), localization depends on spoIVA [PMID 22171814, 17220230, 20057119]
- oxdD (BSU_18670): protection of the spore
   product: oxalate decarboxylase
   EC: 4.1.1.2
   reaction: H+ + oxalate => CO2 + formate (according to UniProt)
   localization: inner spore coat, localization depends on safA [PMID 22171814]
- tgl (BSU_31270): introduction of crosslinks in the spore coat proteins gerQ and safA
   product: spore associated transglutaminase
   EC: 2.3.2.13
   reaction: cross-links safA to other spore coat proteins [PMID 29712873]; L-glutaminyl-[protein] + L-lysyl-[protein] => [protein]-L-lysyl-N6-5-L-glutamyl-[protein] + NH4+ (according to UniProt); temperature-dependent modification of the coat proteins such as gerQ (together with yabG) [PMID 16751597]
   localization: outer spore coat, localization depends on cotE [PMID 22171814]; inner spore coat and cortex, dependent on safA [PMID 29712873]
- yeeK (BSU_06850): protection of the spore
   product: spore coat protein
   localization: inner spore coat [PMID 19933362], assembles into the spore integument [PMID 19060142]; localization depends on cotE [PMID 22171814]
- yjqC (BSU_12490): protection of the spore
   product: spore coat protein
   localization: inner spore coat, localization depends on safA [PMID 20451384, 22171814]
- yjzB (BSU_11320): protection of the spore
   product: spore coat protein
   localization: spore coat (basement), localization depends on spoIVA [PMID 22171814]
- ylbD (BSU_14970): protection of the spore
   product: spore coat protein
   localization: outer spore coat, localization depends on cotE [PMID 22171814]
- ymaG (BSU_17310): protection of the spore
   product: spore coat protein
   localization: inner spore coat  [PMID 22171814, 19933362]; localization depends on safA  [PMID 22171814]
- yppG (BSU_22250): protection of the spore
   product: spore coat protein
   localization: spore coat (basement), localization depends on spoIVA  [PMID 22171814]
- ytxO (BSU_30890): protection of the spore
   product: outer spore coat protein
   localization: outer spore coat  [PMID 19933362]; localization depends on cotE  [PMID 22171814]
- yxeE (BSU_39580): protection of the spore
   product: spore coat protein
   localization: inner spore coat  [PMID 19933362], localization depends on safA  [PMID 22171814]
- cotD (BSU_22200): resistance of the spore
   product: spore coat protein (inner)
   localization: inner spore coat  [PMID 19933362], localization depends on safA  [PMID 22171814]
- cotU (BSU_17670): resistance of the spore
   product: outer spore coat protein
   localization: outer spore coat, localization depends on cotE [PMID 22171814]; the cotC-cotU complex assembles around the forming spore [PMID 18065538]
- cgeA (BSU_19780): maturation of the outermost layer of the spore
   product: spore crust glycoprotein
   modification: glycosylation at Thr-112 [PMID 37485949]
   localization: outermost layer of the spore coat (the spore crust), more abundant at the mother cell-proximal pole of the forespore [PMID 19933362, 21665972]
- cgeB (BSU_19790): maturation of the outermost layer of the spore
   product: UDP-glucose-dependent glycosyltransferase
   reaction: UDP-glucose + cgeA => cgeA-glucose + UDP
- cgeC (BSU_19770): maturation of the outermost layer of the spore
- cgeD (BSU_19760): maturation of the outermost layer of the spore
- cgeE (BSU_19750): maturation of the outermost layer of the spore
- cmpA (BSU_04785): represses cortex assembly until the successful initiation of spore coat assembly
   product: cortex morphogenic protein A, adapter protein targeting spoIVA for degradation by ClpXP upon spore envelope defects
   reaction: orchestrates spore coat and cortex assembly [PMID 22463703]; represses cortex assembly until spore coat assembly successfully initiates [PMID 22463703]
   localization: surface of the developing spore, this depends on a functional spoIVA [PMID 22463703, 26387458]
- cotC (BSU_17700): resistance of the spore
   product: spore coat protein (outer)
   localization: outer spore coat, more abundant at the mother cell-distal pole of the forespore [PMID 19933362]; the cotC-cotU complex assembles around the forming spore [PMID 18065538]
- cotF (BSU_40530): resistance of the spore
   product: spore coat protein
   modification: phosphorylated on Arg-155 [PMID 31221751]
   localization: inner spore coat  [PMID 19933362]
- cotH (BSU_36060): protection of cotU and cotC in the mother cell
   product: protein kinase
   reaction: autophosphorylation with ATP and subsequent phosphorylation of cotB and cotG on serine residues [PMID 32592201, 27185916]
   cofactors: Mn2+ [PMID 27185916]
   localization: inner spore coat
- cotI (BSU_30920): spore envelope
   product: outer spore coat protein
   localization: outer spore coat [PMID 28870294]
- cotJA (BSU_06890): polypeptide composition of the spore coat
- cotJB (BSU_06900): polypeptide composition of the spore coat
- cotJC (BSU_06910): polypeptide composition of the spore coat, may protect against oxidative stress
   product: putative manganese catalase
- cotR (BSU_34530): hydrolysis of lysophospholipids
   product: outer spore coat lipolytic enzyme
   reaction: release of myristic acid from 1-myristoly-2-lyso-sn-glycero-3-phosphocholine [PMID 20378985]
   localization: outer spore coat [PMID 28870294]
- cotSA (BSU_30910): resistance of the spore
   product: spore coat protein
- cotV (BSU_11780): resistance of the spore
   product: spore crust protein (insoluble fraction)
   localization: spore crust [PMID 28870294]
- cotX (BSU_11760): spore crust assembly
   product: spore crust protein (insoluble fraction)
   modification: contains a glycosylation motif [PMID 31502725]
   localization: spore crust with a preference for spore poles [PMID 31502725, 23202530]
- cotY (BSU_11750): spore crust assembly
   product: spore crust protein (insoluble fraction)
   localization: spore crust [PMID 21665972]; localization requires cotZ [PMID 21665972]
- gerQ (BSU_37920): spore Germination
   product: spore coat protein
   modification: cross-linked by yabG and tgl at higher temperatures that induce germination [PMID 16751597]
   localization: inner spore coat  [PMID 19933362]
- gerR (BSU_15090): spore coat formation and resistance of spores to lysozyme
   modification: phosphorylated on Ser-180 [PMID 20509597]
- gerT (BSU_19490): germination
   product: spore coat protein
   localization: spore coat, first assembled in foci, then spread around the developing spore in a cotE-dependent manner [PMID 17720779]
- ldt (BSU_14040): cell wall biosynthesis
   product: L,D-transpeptidase
   localization: spore wall (according to Swiss-Prot)
- safA (BSU_27840): spore coat formation
   product: morphogenetic protein
   localization: inner spore coat  [PMID 23202530]; cortex-coat interface [PMID 29712873]
- spsB (BSU_37900): spore crust polysaccharide synthesis
   product: putative glycosyltransferase
   localization: outer spore coat protein, localization requires cotE [PMID 25239894]
- yabG (BSU_00430): modification of spore coat proteins
   product: cysteine protease
   reaction: temperature-dependent modification of the coat proteins such as gerQ (together with tgl) [PMID 16751597]; cleaves the spore coat proteins spoIVA and safA [PMID 11040425]
   localization: forespore outer membrane (according to Swiss-Prot),  spore coat [PMID 19060142]
- ydhD (BSU_05710): unknown
   product: spore coat glycosylase
   localization: spore wall (according to Swiss-Prot)
- ygaK (BSU_08800): unknown
   cofactors: FAD (according to UniProt)
- yhbB (BSU_08920): unknown
   product: amidase
- yheC (BSU_09780): unknown
   product: ATP-binding spore coat protein
   localization: forespore outer membrane (according to Swiss-Prot)
- yisJ (BSU_10740): unknown
   localization: spore wall (according to Swiss-Prot)
- yjdH (BSU_12050): unknown
- ykvP (BSU_13780): unknown
   localization: spore wall (according to Swiss-Prot)
- yobN (BSU_19020): unknown
   EC: 1.4.3.2
   reaction: L-α-amino acid + H2O + O2 => 2-oxocarboxylate + H2O2 + NH4+(according to UniProt)
   cofactors: FAD (according to UniProt)
- yodI (BSU_19610): unknown
   localization: cell membrane (according to UniProt)
- ypeP (BSU_21970): unknown
- yqfT (BSU_25120): unknown
- ywqH (BSU_36210): unknown

This is the category Spore coat proteins

Parent categories: Lifestyles > Sporulation > Sporulation proteins

Sub-categories: Not yet assigned; Class II; Class IV; Class V; Class VI
